ATM (ataxia telangiectasia mutated) (part 1 of 3)
Signalling relations curated in SPIKE. Organism: Homo sapiens.

Member of: ATM/NBS1 (complex); BASC (complex); PARP1-Signalosome (complex); PIKKs (family); ATM/NBN (complex)
Upstream: E2F4 inhibits (-) ATM by transcription regulation. Generated from Curie catalysis cre1088 and reaction () [Calzone 2008, PMID 18319725]
Upstream: E2F3 activates (+) ATM by transcription regulation. Generated from Curie catalysis cre1046 and reaction () [Calzone 2008, PMID 18319725]
Upstream: E2F1 activates (+) ATM by transcription regulation. Generated from Curie catalysis cre904 and reaction () [Calzone 2008, PMID 18319725]
Upstream: XPC activates (+) ATM by physical interaction. Involvement in ATM recruitment to the DNA in ner related damages [Colton 2006, PMID 16849332]
Upstream: ROS/RNS activates (+) ATM by indirect [Alexander 2010, PMID 20160076]
Upstream: HMGA2 activates (+) ATM by transcription regulation [Palmieri 2011, PMID 21339738]
Upstream: HMGA1 activates (+) ATM by transcription regulation [Palmieri 2011, PMID 21339738]
Upstream: MRN activates (+) ATM by physical interaction [Lee 2007, PMID 18066086] [Branzei 2008, PMID 18285803]
Upstream: ATM regulates (effect not stated) ATM by phosphorylation. Shelly [Bakkenist 2003, PMID 12556884]
Upstream: wortmannin inhibits (-) ATM [Hosoi 1998, PMID 9808536]
Upstream: PPM1D inhibits (-) ATM by dephosphorylation [Shreeram 2006, PMID 16949371]
Upstream: MDC1 activates (+) ATM by physical interaction [Lou 2006, PMID 16427009]
Upstream: TP53BP1 activates (+) the regulation of CHEK2 by ATM by physical interaction, acting on ATM [Munoz 2007, PMID 17690115]
Upstream: TP53BP1 activates (+) the regulation of BRCA1 by ATM by transcription regulation, acting on ATM [Munoz 2007, PMID 17690115]
Upstream: PAXIP1 activates (+) the regulation of CHEK2 by ATM by transcription regulation, acting on ATM [Munoz 2007, PMID 17690115]
Upstream: PAXIP1 activates (+) the regulation of BRCA1 by ATM by transcription regulation, acting on ATM [Munoz 2007, PMID 17690115]
Upstream: PAXIP1 activates (+) the regulation of TP53 by ATM by physical interaction, acting on ATM [Jowsey 2004, PMID 15456759]
Upstream: PER1 activates (+) the regulation of CHEK2 by ATM by physical interaction, acting on ATM [Kondratov 2007, PMID 17644383]
Upstream: PPP5C activates (+) ATM by dephosphorylation [Iijima 2008, PMID 18772547] [Yong 2007, PMID 17376776] [Ali 2004, PMID 14871926]
Upstream: CREB1 activates (+) ATM by transcription regulation [Shanware 2010, PMID 20730097]
Upstream: H2O2 activates (+) ATM [Guo 2010, PMID 21150274]
Upstream: AVEN activates (+) ATM by physical interaction [Guo 2008, PMID 18571408]
Upstream: HMGN1 activates (+) ATM by indirect. By regulating the levels of histone modifications, HMGN1 affects ATM activation [Kim 2009, PMID 19079244]
Upstream: NuA4 activates (+) ATM by acetylation [Sun 2007, PMID 17923702]
Upstream: ACTL6A activates (+) ATM by acetylation [Sun 2005, PMID 16141325]
Upstream: PAXIP1 activates (+) the regulation of SMC1A by ATM, acting on ATM [Wu 2009, PMID 19414588]
Upstream: PARP1 activates (+) the regulation of SMC1A by ATM, acting on ATM [Haince 2007, PMID 17428792]
Upstream: PARP1 activates (+) the regulation of TP53 by ATM, acting on ATM [Haince 2007, PMID 17428792]
Upstream: PARP1 activates (+) the regulation of H2AX by ATM, acting on ATM [Haince 2007, PMID 17428792]
Upstream: HINFP activates (+) ATM by transcription regulation [Medina 2007, PMID 17974976]
Upstream: ATR regulates (effect not stated) ATM by phosphorylation. QIN [Mu 2007, PMID 17478428]
Upstream: DCLRE1B activates (+) the regulation of CHEK1 by ATM, acting on ATM [Anders 2009, PMID 19411856]
Upstream: FOXO3 activates (+) ATM by physical interaction [Tsai 2008, PMID 18344987]
Upstream: KAT8 activates (+) the regulation of PRKDC by ATM by mrna stability, acting on ATM [Sharma 2010, PMID 20479123]
Upstream: TELO2 activates (+) ATM by physical interaction [Takai 2007, PMID 18160036]
Upstream: ATR activates (+) ATM by phosphorylation [Stiff 2006, PMID 17124492]
Upstream: mir181 inhibits (-) ATM by translational regulation [Wang 2011, PMID 21102523]
Upstream: PP2A inhibits (-) ATM by dephosphorylation [Goodarzi 2004, PMID 15510216]
Upstream: CDK5 activates (+) ATM by phosphorylation. Neurons [Tian 2009, PMID 19151707]
Upstream: MCPH1 activates (+) the regulation of NBN by ATM by physical interaction, acting on ATM [Lin 2005, PMID 16217032]
Upstream: ATF1 activates (+) ATM by transcription regulation [Jishage 2003, PMID 12527906]
Upstream: IRS1 activates (+) ATM by physical interaction [Jeon 2008, PMID 18762365]
Upstream: MRN activates (+) the regulation of TOPBP1 by ATM by physical interaction, acting on ATM [Yoo 2009, PMID 19279141]
Upstream: TIMELESS activates (+) the regulation of CHEK2 by ATM, acting on ATM [Yang 2009, PMID 19996108]
Upstream: MIR421 inhibits (-) ATM by mrna stability [Hu 2010, PMID 20080624] [Wan 2011, PMID 21741842]
Upstream: EEF1E1 activates (+) ATM by physical interaction [Lee 2007, PMID 18066086]
Upstream: PARP1 activates (+) ATM by phosphorylation [Haince 2008, PMID 18025084] [Aguilar-Quesada 2007, PMID 17459151]
Upstream: HP1-BETA-H3K9me inhibits (-) the regulation of H2AX by ATM, acting on ATM [Ayoub 2008, PMID 18438399]
Upstream: PPP2CA inhibits (-) ATM by dephosphorylation [Goodarzi 2004, PMID 15510216]
Upstream: KAT5 activates (+) ATM by acetylation [Sun 2005, PMID 16141325]
Downstream: ATM regulates (effect not stated) FOXO1 by phosphorylation [Matsuoka 2007, PMID 17525332]
Downstream: ATM regulates (effect not stated) GNL1 by phosphorylation [Matsuoka 2007, PMID 17525332]
Downstream: ATM regulates (effect not stated) GNB1 by phosphorylation [Matsuoka 2007, PMID 17525332]
Downstream: ATM regulates (effect not stated) ARHGAP35 by phosphorylation [Matsuoka 2007, PMID 17525332]
Downstream: ATM regulates (effect not stated) GPS1 by phosphorylation [Matsuoka 2007, PMID 17525332]
Downstream: ATM regulates (effect not stated) GTF2B by phosphorylation [Matsuoka 2007, PMID 17525332]
Downstream: ATM regulates (effect not stated) MSH6 by phosphorylation [Matsuoka 2007, PMID 17525332]
Downstream: ATM regulates (effect not stated) BRF1 by phosphorylation [Matsuoka 2007, PMID 17525332]
Downstream: ATM regulates (effect not stated) GTF2F2 by phosphorylation [Matsuoka 2007, PMID 17525332]
Downstream: ATM regulates (effect not stated) GTF3C1 by phosphorylation [Matsuoka 2007, PMID 17525332]
Downstream: ATM regulates (effect not stated) HLA-A by phosphorylation [Matsuoka 2007, PMID 17525332]
Downstream: ATM regulates (effect not stated) H2AX by phosphorylation [Matsuoka 2007, PMID 17525332]
Downstream: ATM regulates (effect not stated) H1-0 by phosphorylation [Matsuoka 2007, PMID 17525332]
Downstream: ATM regulates (effect not stated) HSPA8 by phosphorylation. Shelly [Matsuoka 2007, PMID 17525332]
Downstream: ATM regulates (effect not stated) HSPA4 by phosphorylation [Matsuoka 2007, PMID 17525332]
Downstream: ATM regulates (effect not stated) HOXB6 by phosphorylation [Matsuoka 2007, PMID 17525332]
Downstream: ATM regulates (effect not stated) HNRNPF by phosphorylation [Matsuoka 2007, PMID 17525332]
Downstream: ATM regulates (effect not stated) HSP90AB1 by phosphorylation. Shelly [Matsuoka 2007, PMID 17525332]
Downstream: ATM regulates (effect not stated) HSPA9 by phosphorylation. Shelly [Matsuoka 2007, PMID 17525332]
Downstream: ATM regulates (effect not stated) DYNC1I2 by phosphorylation [Matsuoka 2007, PMID 17525332]
Downstream: ATM regulates (effect not stated) DLX6 by phosphorylation [Matsuoka 2007, PMID 17525332]
Downstream: ATM regulates (effect not stated) SLC26A3 by phosphorylation [Matsuoka 2007, PMID 17525332]
Downstream: ATM regulates (effect not stated) DNMT3B by phosphorylation [Matsuoka 2007, PMID 17525332]
Downstream: ATM regulates (effect not stated) DHPS by phosphorylation [Matsuoka 2007, PMID 17525332]
Downstream: ATM regulates (effect not stated) EPB41L2 by phosphorylation [Matsuoka 2007, PMID 17525332]
Downstream: ATM regulates (effect not stated) EEF1G by phosphorylation [Matsuoka 2007, PMID 17525332]
Downstream: ATM regulates (effect not stated) PHC2 by phosphorylation [Matsuoka 2007, PMID 17525332]
Downstream: ATM regulates (effect not stated) ELF1 by phosphorylation [Matsuoka 2007, PMID 17525332]
Downstream: ATM regulates (effect not stated) EIF4EBP1 by phosphorylation [Matsuoka 2007, PMID 17525332]
Downstream: ATM regulates (effect not stated) FANCD2 by phosphorylation [Matsuoka 2007, PMID 17525332]
Downstream: ATM regulates (effect not stated) FANCA by phosphorylation [Matsuoka 2007, PMID 17525332]
Downstream: ATM regulates (effect not stated) EYA3 by phosphorylation [Matsuoka 2007, PMID 17525332]
Downstream: ATM regulates (effect not stated) MECOM by phosphorylation [Matsuoka 2007, PMID 17525332]
Downstream: ATM regulates (effect not stated) ERCC6 by phosphorylation [Matsuoka 2007, PMID 17525332]
Downstream: ATM regulates (effect not stated) EPS15 by phosphorylation [Matsuoka 2007, PMID 17525332]
Downstream: ATM regulates (effect not stated) FKBP5 by phosphorylation [Matsuoka 2007, PMID 17525332]
Downstream: ATM regulates (effect not stated) FKBP4 by phosphorylation [Matsuoka 2007, PMID 17525332]
Downstream: ATM regulates (effect not stated) FAT1 by phosphorylation [Matsuoka 2007, PMID 17525332]
Downstream: ATM regulates (effect not stated) BPTF by phosphorylation [Matsuoka 2007, PMID 17525332]
Downstream: ATM regulates (effect not stated) MOV10 by phosphorylation [Matsuoka 2007, PMID 17525332]
Downstream: ATM regulates (effect not stated) MSH3 by phosphorylation [Matsuoka 2007, PMID 17525332]
Downstream: ATM regulates (effect not stated) MSH2 by phosphorylation [Matsuoka 2007, PMID 17525332]
Downstream: ATM regulates (effect not stated) MYH10 by phosphorylation [Matsuoka 2007, PMID 17525332]
Downstream: ATM regulates (effect not stated) PPP1R12A by phosphorylation [Matsuoka 2007, PMID 17525332]
Downstream: ATM regulates (effect not stated) NACA by phosphorylation [Matsuoka 2007, PMID 17525332]
Downstream: ATM regulates (effect not stated) NASP by phosphorylation [Matsuoka 2007, PMID 17525332]
Downstream: ATM regulates (effect not stated) NBN by phosphorylation [Matsuoka 2007, PMID 17525332]
Downstream: ATM regulates (effect not stated) NCBP1 by phosphorylation [Matsuoka 2007, PMID 17525332]
Downstream: ATM regulates (effect not stated) NFIA by phosphorylation [Matsuoka 2007, PMID 17525332]
Downstream: ATM regulates (effect not stated) IGHMBP2 by phosphorylation [Matsuoka 2007, PMID 17525332]
Downstream: ATM regulates (effect not stated) MAP1B by phosphorylation. Shelly [Matsuoka 2007, PMID 17525332]
Downstream: ATM regulates (effect not stated) KIF22 by phosphorylation [Matsuoka 2007, PMID 17525332]
Downstream: ATM regulates (effect not stated) LASP1 by phosphorylation [Matsuoka 2007, PMID 17525332]
Downstream: ATM regulates (effect not stated) ABLIM1 by phosphorylation [Matsuoka 2007, PMID 17525332]
Downstream: ATM regulates (effect not stated) MAP1A by phosphorylation. Shelly [Matsuoka 2007, PMID 17525332]
Downstream: ATM regulates (effect not stated) IK by phosphorylation [Matsuoka 2007, PMID 17525332]
Downstream: ATM regulates (effect not stated) FOXK2 by phosphorylation [Matsuoka 2007, PMID 17525332]
Downstream: ATM regulates (effect not stated) ILF2 by phosphorylation [Matsuoka 2007, PMID 17525332]
Downstream: ATM regulates (effect not stated) KIF11 by phosphorylation [Matsuoka 2007, PMID 17525332]
Downstream: ATM regulates (effect not stated) MATK by phosphorylation [Matsuoka 2007, PMID 17525332]
Downstream: ATM regulates (effect not stated) MAP2 by phosphorylation [Matsuoka 2007, PMID 17525332]
Downstream: ATM regulates (effect not stated) MEN1 by phosphorylation [Matsuoka 2007, PMID 17525332]
Downstream: ATM regulates (effect not stated) AFDN by phosphorylation [Matsuoka 2007, PMID 17525332]
Downstream: ATM regulates (effect not stated) MCM7 by phosphorylation [Matsuoka 2007, PMID 17525332]
Downstream: ATM regulates (effect not stated) MAP3K3 by phosphorylation [Matsuoka 2007, PMID 17525332]
Downstream: ATM regulates (effect not stated) MCM5 by phosphorylation [Matsuoka 2007, PMID 17525332] [Olsen 2010, PMID 20068231]
Downstream: ATM regulates (effect not stated) MCM6 by phosphorylation [Olsen 2010, PMID 20068231] [Matsuoka 2007, PMID 17525332]
Downstream: ATM regulates (effect not stated) MATN2 by phosphorylation [Matsuoka 2007, PMID 17525332]
Downstream: ATM regulates (effect not stated) MBD1 by phosphorylation [Matsuoka 2007, PMID 17525332]
Downstream: ATM activates (+) TERF2 by phosphorylation [Tanaka 2005, PMID 16223874]
Downstream: ATM activates (+) USP28 by phosphorylation [Zhang 2006, PMID 16901786]
Downstream: ATM regulates (effect not stated) DDX6 by phosphorylation [Matsuoka 2007, PMID 17525332]
Downstream: ATM regulates (effect not stated) DFFA by phosphorylation [Matsuoka 2007, PMID 17525332]
Downstream: ATM regulates (effect not stated) CTNND2 by phosphorylation [Matsuoka 2007, PMID 17525332]
Downstream: ATM regulates (effect not stated) CUX1 by phosphorylation
Downstream: ATM regulates (effect not stated) DAXX by phosphorylation [Matsuoka 2007, PMID 17525332]
Downstream: ATM regulates (effect not stated) DCK by phosphorylation [Matsuoka 2007, PMID 17525332] [Olsen 2010, PMID 20068231]
Downstream: ATM regulates (effect not stated) CSTF2 by phosphorylation [Matsuoka 2007, PMID 17525332]
Downstream: ATM regulates (effect not stated) CTBP1 by phosphorylation [Matsuoka 2007, PMID 17525332]
Downstream: ATM regulates (effect not stated) CTBP2 by phosphorylation [Matsuoka 2007, PMID 17525332]
Downstream: ATM regulates (effect not stated) CTH by phosphorylation [Matsuoka 2007, PMID 17525332]
Downstream: ATM regulates (effect not stated) MAPK14 by phosphorylation [Matsuoka 2007, PMID 17525332]
Downstream: ATM regulates (effect not stated) CREB1 by phosphorylation [Matsuoka 2007, PMID 17525332]
Downstream: ATM regulates (effect not stated) CREBBP by phosphorylation
Downstream: ATM regulates (effect not stated) CLNS1A by phosphorylation [Matsuoka 2007, PMID 17525332]
Downstream: ATM regulates (effect not stated) COPA by phosphorylation [Matsuoka 2007, PMID 17525332]
Downstream: ATM regulates (effect not stated) TBCB by phosphorylation [Matsuoka 2007, PMID 17525332]
Downstream: ATM regulates (effect not stated) CENPF by phosphorylation [Matsuoka 2007, PMID 17525332]
Downstream: ATM regulates (effect not stated) CHD4 by phosphorylation. Shelly [Polo 2010, PMID 20693977] [Matsuoka 2007, PMID 17525332]
Downstream: ATM regulates (effect not stated) CDKN1B by phosphorylation [Matsuoka 2007, PMID 17525332]
Downstream: ATM regulates (effect not stated) BTF3 by phosphorylation [Matsuoka 2007, PMID 17525332]
Downstream: ATM regulates (effect not stated) BUB1 by phosphorylation [Matsuoka 2007, PMID 17525332]
Downstream: ATM regulates (effect not stated) CASP8 by phosphorylation [Matsuoka 2007, PMID 17525332]
Downstream: ATM regulates (effect not stated) CASP10 by phosphorylation [Matsuoka 2007, PMID 17525332]
Downstream: ATM regulates (effect not stated) CCNC by phosphorylation [Matsuoka 2007, PMID 17525332]
Downstream: ATM regulates (effect not stated) CCNE1 by phosphorylation [Matsuoka 2007, PMID 17525332]
Downstream: ATM regulates (effect not stated) CD19 by phosphorylation [Matsuoka 2007, PMID 17525332]
Downstream: ATM regulates (effect not stated) LRBA by phosphorylation [Matsuoka 2007, PMID 17525332]
Downstream: ATM regulates (effect not stated) BRCA2 by phosphorylation [Matsuoka 2007, PMID 17525332]
Downstream: ATM activates (+) MDC1 by phosphorylation [Kolas 2007, PMID 18006705]
Downstream: ATM regulates (effect not stated) ARHGAP28 by phosphorylation. homolog of Mice gene IArhgap28 D 268970 [Matsuoka 2007, PMID 17525332]
Downstream: ATM regulates (effect not stated) DHRS13 by phosphorylation. Homolog of Mice gene 2610209N15Rik ID 70541 [Matsuoka 2007, PMID 17525332]
Downstream: ATM regulates (effect not stated) AFAP1L1 by phosphorylation. Homolog of Mice gene IAI173486 ID 106877 [Matsuoka 2007, PMID 17525332]
Downstream: ATM regulates (effect not stated) ANKRD13A by phosphorylation. Homolog of Mice gene  Ankrd13a ID 68420 [Matsuoka 2007, PMID 17525332]
Downstream: ATM regulates (effect not stated) BRWD1 by phosphorylation. Homolog of Mice gene  Brwd1 ID  93871 [Matsuoka 2007, PMID 17525332]
Downstream: ATM regulates (effect not stated) ATP10A by phosphorylation. Homolog of Mice gene Atp10a ID 11982 [Matsuoka 2007, PMID 17525332]
Downstream: ATM regulates (effect not stated) EEF1D by phosphorylation. Homolog of Mice gene Eef1d ID 66656 [Matsuoka 2007, PMID 17525332]
Downstream: ATM regulates (effect not stated) CHFR by phosphorylation. Homolog of Mice gene  Chfr ID  231600 [Matsuoka 2007, PMID 17525332]
Downstream: ATM regulates (effect not stated) CHD6 by phosphorylation. Homolog of Mice gene  Chd6  ID  71389 [Matsuoka 2007, PMID 17525332]
Downstream: ATM activates (+) SLX4 by phosphorylation. Homolog of Mice gene  Btbd12 ID 52864 [Holloway 2011, PMID 21655083] [Matsuoka 2007, PMID 17525332]
Downstream: ATM regulates (effect not stated) IFT74 by phosphorylation. Homolog of Mice gene Ift74 ID 67694 [Matsuoka 2007, PMID 17525332]
Downstream: ATM regulates (effect not stated) FLNA by phosphorylation. Homolog of Mice gene  Flna ID 192176 [Matsuoka 2007, PMID 17525332]
Downstream: ATM regulates (effect not stated) ELAC2 by phosphorylation. Homolog of Mice gene Elac2 ID 68626 [Matsuoka 2007, PMID 17525332]
Downstream: ATM regulates (effect not stated) EIF3E by phosphorylation. Homolog of Mice gene Eif3s6 ID 16341 [Matsuoka 2007, PMID 17525332]
Downstream: ATM activates (+) BID by phosphorylation [Kamer 2005, PMID 16122426] [Zinkel 2005, PMID 16122425] [Zinkel 2008, PMID 18662573]
Downstream: ATM regulates (effect not stated) LARP7 by phosphorylation. Homolog of Mice gene Larp7 ID 28036 [Matsuoka 2007, PMID 17525332]
Downstream: ATM regulates (effect not stated) METTL16 by phosphorylation. Homolog of Mice gene Mett10d ID 67493 [Matsuoka 2007, PMID 17525332]
Downstream: ATM regulates (effect not stated) LLGL1 by phosphorylation. Homolog of Mice gene Llglh ID 16897 [Matsuoka 2007, PMID 17525332]
Downstream: ATM regulates (effect not stated) ICE2 by phosphorylation. Homolog of Mice gene Narg2 ID 93697 [Matsuoka 2007, PMID 17525332]
Downstream: ATM regulates (effect not stated) MAP4 by phosphorylation. Homolog of Mice gene Mtap4 ID 17758 [Matsuoka 2007, PMID 17525332]
Downstream: ATM regulates (effect not stated) POLQ by phosphorylation. Homolog of Mice gene Polq ID 77782 [Matsuoka 2007, PMID 17525332]
Downstream: ATM regulates (effect not stated) NCOA2 by phosphorylation. Homolog of Mice gene Ncoa2 ID 17978 [Matsuoka 2007, PMID 17525332]
Downstream: ATM regulates (effect not stated) RAB6A by phosphorylation. Homolog of Mice gene Rab6 ID 19346 [Matsuoka 2007, PMID 17525332]
Downstream: ATM regulates (effect not stated) PURB by phosphorylation. Homolog of Mice gene Purb ID 19291 [Matsuoka 2007, PMID 17525332]
Downstream: ATM regulates (effect not stated) SAFB by phosphorylation. Homolog of Mice gene Safb ID 224903 [Matsuoka 2007, PMID 17525332]
Downstream: ATM regulates (effect not stated) TOP3A by phosphorylation. Homolog of Mice gene Top3a ID 21975 [Matsuoka 2007, PMID 17525332]
Downstream: ATM regulates (effect not stated) THG1L by phosphorylation. Homolog of Mice gene Thg1l ID 66628 [Matsuoka 2007, PMID 17525332]
Downstream: ATM regulates (effect not stated) STK38L by phosphorylation. Homolog of Mice gene Stk38l ID 232533 [Matsuoka 2007, PMID 17525332]
Downstream: ATM regulates (effect not stated) SAFB2 by phosphorylation. Homolog of Mice gene Safb2 ID 224902 [Matsuoka 2007, PMID 17525332]
Downstream: ATM regulates (effect not stated) ZNF428 by phosphorylation. Homolog of Mice gene Zfp428 ID 232969 [Matsuoka 2007, PMID 17525332]
Downstream: ATM regulates (effect not stated) ZNF365 by phosphorylation. Homolog of Mice gene Zfp365 ID 216049 [Matsuoka 2007, PMID 17525332]
Downstream: ATM regulates (effect not stated) KMT2B by phosphorylation. Homolog of Mice gene Wbp7 ID 75410 [Matsuoka 2007, PMID 17525332]
Downstream: ATM activates (+) NFAT5 by phosphorylation. There might be other kinases that involve in NFAT5 (TONEBP/OREBP) activation [Zhang 2005, PMID 15840767] [Irarrazabal 2004, PMID 15173573]
Downstream: ATM activates (+) STK11 by phosphorylation [Sapkota 2002, PMID 12234250] [Alexander 2010, PMID 20160076]
Downstream: ATM activates (+) HIPK2 by phosphorylation [Dauth 2007, PMID 17332358]
Downstream: ATM activates (+) PPP2R5D by phosphorylation [Shouse 2011, PMID 21460856]
Downstream: ATM activates (+) PPP2R5C by phosphorylation [Shouse 2011, PMID 21460856]
Downstream: ATM activates (+) ABL1 by phosphorylation [Baskaran 1997, PMID 9168116] [Shaul 2005, PMID 15686624]
Downstream: ATM regulates (effect not stated) VCP by phosphorylation [Livingstone 2005, PMID 16140914]
Downstream: ATM activates (+) PRKDC by phosphorylation [Matsuoka 2007, PMID 17525332] [Chen 2007, PMID 17189255]
Downstream: ATM activates (+) SMC3 by phosphorylation [Matsuoka 2007, PMID 17525332] [Luo 2008, PMID 18442975]
Downstream: ATM activates (+) STRAP by phosphorylation [Adams 2008, PMID 18833288]
Downstream: ATM activates (+) TDP1 by phosphorylation [Das 2009, PMID 19851285]
Downstream: ATM activates (+) TRIM28 by phosphorylation. relaxation of chromatine after DNA damage [Branzei 2008, PMID 18285803]
Downstream: ATM activates (+) HMGA2 by phosphorylation [Palmieri 2011, PMID 21339738]
Downstream: ATM activates (+) HMGA1 by phosphorylation [Matsuoka 2007, PMID 17525332] [Palmieri 2011, PMID 21339738] [Pentimalli 2008, PMID 18783938]
Downstream: ATM activates (+) MDM2 by phosphorylation. At the beginning of this reaction, 1 molecule of 'Mdm2' is present. At the end of this reaction, 1 molecule of 'phospho-MDM2' is present.

This reaction takes place in the 'nucleoplasm' and  is mediated by the 'kinase activity' of 'phospho-ATM (Ser 1981)'.
Generated from Reactome catalysis kinase_activity_of_phospho_ATM__Ser_1981___nucleoplasm_ and reaction Phosphorylation of MDM2 at serine-395 by ATM kinase(Phosphorylation_of_MDM2_at_serine_395_by_ATM_kinase) [Maya 2001, PMID 11331603] [Khosravi R 1999, PMID 10611322]
Downstream: ATM regulates (effect not stated) PARP1 by phosphorylation [Matsuoka 2007, PMID 17525332]
Downstream: ATM regulates (effect not stated) ADRB2 by phosphorylation [Matsuoka 2007, PMID 17525332]
Downstream: ATM regulates (effect not stated) ABCF1 by phosphorylation [Matsuoka 2007, PMID 17525332]
Downstream: ATM regulates (effect not stated) ABL2 by phosphorylation [Matsuoka 2007, PMID 17525332]
Downstream: ATM regulates (effect not stated) BID by phosphorylation [Matsuoka 2007, PMID 17525332]
Downstream: ATM regulates (effect not stated) BCL9 by phosphorylation [Matsuoka 2007, PMID 17525332]
Downstream: ATM regulates (effect not stated) BCL7A by phosphorylation [Matsuoka 2007, PMID 17525332]
Downstream: ATM regulates (effect not stated) ATRX by phosphorylation. Shelly [Matsuoka 2007, PMID 17525332]
Downstream: ATM regulates (effect not stated) ATM by phosphorylation. Shelly [Bakkenist 2003, PMID 12556884]
Downstream: ATM regulates (effect not stated) ZFHX3 by phosphorylation [Matsuoka 2007, PMID 17525332] [Jung 2005, PMID 16251211]
Downstream: ATM activates (+) SMARCAL1 by phosphorylation [Liu 2011, PMID 21558276] [Postow 2009, PMID 19841479]
Downstream: ATM activates (+) IKBKG by phosphorylation [Wu 2006, PMID 16497931]
Downstream: ATM activates (+) H2AX by phosphorylation [Stucki 2006, PMID 16531125] [Branzei 2008, PMID 18285803]
Downstream: ATM regulates (effect not stated) TERF2 by phosphorylation [Matsuoka 2007, PMID 17525332]
Downstream: ATM regulates (effect not stated) TCOF1 by phosphorylation [Matsuoka 2007, PMID 17525332]
Downstream: ATM regulates (effect not stated) VPS72 by phosphorylation [Matsuoka 2007, PMID 17525332]
Downstream: ATM regulates (effect not stated) TCF20 by phosphorylation [Matsuoka 2007, PMID 17525332]
Downstream: ATM regulates (effect not stated) TCF19 by phosphorylation [Matsuoka 2007, PMID 17525332]
Downstream: ATM regulates (effect not stated) TCF12 by phosphorylation [Matsuoka 2007, PMID 17525332]
Downstream: ATM regulates (effect not stated) TCEA1 by phosphorylation [Matsuoka 2007, PMID 17525332]
Downstream: ATM regulates (effect not stated) TAF11 by phosphorylation [Matsuoka 2007, PMID 17525332]
Downstream: ATM regulates (effect not stated) TACC1 by phosphorylation [Matsuoka 2007, PMID 17525332]
Downstream: ATM regulates (effect not stated) SYN1 by phosphorylation [Matsuoka 2007, PMID 17525332]
Downstream: ATM regulates (effect not stated) UBE3A by phosphorylation [Matsuoka 2007, PMID 17525332]
Downstream: ATM regulates (effect not stated) U2AF1 by phosphorylation [Matsuoka 2007, PMID 17525332]
Downstream: ATM regulates (effect not stated) UCHL3 by phosphorylation [Matsuoka 2007, PMID 17525332]
Downstream: ATM regulates (effect not stated) TSC1 by phosphorylation [Matsuoka 2007, PMID 17525332]
Downstream: ATM regulates (effect not stated) TPR by phosphorylation. Shelly [Matsuoka 2007, PMID 17525332]
Downstream: ATM regulates (effect not stated) TTN by phosphorylation [Matsuoka 2007, PMID 17525332]
Downstream: ATM regulates (effect not stated) TTF1 by phosphorylation [Matsuoka 2007, PMID 17525332]
Downstream: ATM regulates (effect not stated) TOP2B by phosphorylation [Matsuoka 2007, PMID 17525332]
Downstream: ATM regulates (effect not stated) XRCC2 by phosphorylation [Matsuoka 2007, PMID 17525332]
Downstream: ATM regulates (effect not stated) XPO1 by phosphorylation [Matsuoka 2007, PMID 17525332]
Downstream: ATM regulates (effect not stated) XPC by phosphorylation [Matsuoka 2007, PMID 17525332]
Downstream: ATM regulates (effect not stated) XPA by phosphorylation [Matsuoka 2007, PMID 17525332]
Downstream: ATM regulates (effect not stated) ZNF711 by phosphorylation [Matsuoka 2007, PMID 17525332]
Downstream: ATM regulates (effect not stated) XRCC3 by phosphorylation [Matsuoka 2007, PMID 17525332]
Downstream: ATM regulates (effect not stated) WRN by phosphorylation [Pichierri 2003, PMID 12629512] [Matsuoka 2007, PMID 17525332]
Downstream: ATM regulates (effect not stated) NSD2 by phosphorylation [Matsuoka 2007, PMID 17525332]
Downstream: ATM regulates (effect not stated) USP1 by phosphorylation [Matsuoka 2007, PMID 17525332]
Downstream: ATM regulates (effect not stated) KAT6A by phosphorylation [Matsuoka 2007, PMID 17525332]
Downstream: ATM regulates (effect not stated) ALMS1 by phosphorylation [Matsuoka 2007, PMID 17525332]
Downstream: ATM regulates (effect not stated) KMT2D by phosphorylation [Matsuoka 2007, PMID 17525332]
Downstream: ATM regulates (effect not stated) MLLT10 by phosphorylation [Matsuoka 2007, PMID 17525332]
Downstream: ATM regulates (effect not stated) TAF15 by phosphorylation [Matsuoka 2007, PMID 17525332]
Downstream: ATM regulates (effect not stated) ZNF8 by phosphorylation [Matsuoka 2007, PMID 17525332]
Downstream: ATM regulates (effect not stated) ZKSCAN1 by phosphorylation [Matsuoka 2007, PMID 17525332]
Downstream: ATM regulates (effect not stated) ZNF24 by phosphorylation [Matsuoka 2007, PMID 17525332]
Downstream: ATM regulates (effect not stated) ZKSCAN8 by phosphorylation [Matsuoka 2007, PMID 17525332]
Downstream: ATM regulates (effect not stated) ZNF180 by phosphorylation [Matsuoka 2007, PMID 17525332]
Downstream: ATM regulates (effect not stated) POLE by phosphorylation [Matsuoka 2007, PMID 17525332]
Downstream: ATM regulates (effect not stated) POLR2I by phosphorylation [Matsuoka 2007, PMID 17525332]
Downstream: ATM regulates (effect not stated) MED1 by phosphorylation [Matsuoka 2007, PMID 17525332]
Downstream: ATM regulates (effect not stated) PPM1G by phosphorylation [Matsuoka 2007, PMID 17525332]
Downstream: ATM regulates (effect not stated) PLS3 by phosphorylation [Matsuoka 2007, PMID 17525332]
Downstream: ATM regulates (effect not stated) PNN by phosphorylation [Matsuoka 2007, PMID 17525332]
Downstream: ATM regulates (effect not stated) PPP2R5D by phosphorylation [Matsuoka 2007, PMID 17525332]
Downstream: ATM regulates (effect not stated) PTPN14 by phosphorylation [Matsuoka 2007, PMID 17525332]
Downstream: ATM regulates (effect not stated) PSMD4 by phosphorylation [Matsuoka 2007, PMID 17525332]
Downstream: ATM regulates (effect not stated) RBBP8 by phosphorylation [Li S 2000, PMID 10910365] [Matsuoka 2007, PMID 17525332] [Chinnadurai 2006, PMID 16249056]
Downstream: ATM regulates (effect not stated) RBBP5 by phosphorylation [Matsuoka 2007, PMID 17525332]
Downstream: ATM regulates (effect not stated) RBBP6 by phosphorylation [Matsuoka 2007, PMID 17525332]
Downstream: ATM regulates (effect not stated) RAD52 by phosphorylation [Matsuoka 2007, PMID 17525332]
Downstream: ATM regulates (effect not stated) RAF1 by phosphorylation [Matsuoka 2007, PMID 17525332]
Downstream: ATM regulates (effect not stated) RAD23A by phosphorylation [Matsuoka 2007, PMID 17525332]
Downstream: ATM regulates (effect not stated) RGS12 by phosphorylation [Matsuoka 2007, PMID 17525332]
Downstream: ATM regulates (effect not stated) RFC3 by phosphorylation [Matsuoka 2007, PMID 17525332]
Downstream: ATM regulates (effect not stated) RFC1 by phosphorylation [Matsuoka 2007, PMID 17525332]
Downstream: ATM activates (+) TRAF6 by physical interaction [Sabatel 2011, PMID 21872579] [Hinz 2010, PMID 20932475]
Downstream: ATM regulates (effect not stated) ROCK1 by phosphorylation [Matsuoka 2007, PMID 17525332]
Downstream: ATM regulates (effect not stated) RPA1 by phosphorylation [Oakley 2001, PMID 11359916] [Matsuoka 2007, PMID 17525332]
Downstream: ATM regulates (effect not stated) RPS6KB2 by phosphorylation [Matsuoka 2007, PMID 17525332]
Downstream: ATM regulates (effect not stated) RREB1 by phosphorylation [Matsuoka 2007, PMID 17525332]
Downstream: ATM regulates (effect not stated) SARS1 by phosphorylation [Matsuoka 2007, PMID 17525332]
Downstream: ATM regulates (effect not stated) SFSWAP by phosphorylation [Matsuoka 2007, PMID 17525332]
Downstream: ATM regulates (effect not stated) SLC2A1 by phosphorylation [Matsuoka 2007, PMID 17525332]
Downstream: ATM regulates (effect not stated) SLC9A1 by phosphorylation [Matsuoka 2007, PMID 17525332]
Downstream: ATM regulates (effect not stated) SMARCA2 by phosphorylation [Matsuoka 2007, PMID 17525332]
Downstream: ATM regulates (effect not stated) SLC12A2 by phosphorylation [Matsuoka 2007, PMID 17525332]
Downstream: ATM regulates (effect not stated) SMARCA4 by phosphorylation [Matsuoka 2007, PMID 17525332]
Downstream: ATM regulates (effect not stated) SP1 by phosphorylation
Downstream: ATM regulates (effect not stated) RO60 by phosphorylation [Matsuoka 2007, PMID 17525332]
Downstream: ATM regulates (effect not stated) SMARCB1 by phosphorylation [Matsuoka 2007, PMID 17525332]
Downstream: ATM regulates (effect not stated) SNAPC3 by phosphorylation [Matsuoka 2007, PMID 17525332]
Downstream: ATM regulates (effect not stated) AURKA by phosphorylation [Matsuoka 2007, PMID 17525332]
Downstream: ATM regulates (effect not stated) SVIL by phosphorylation [Matsuoka 2007, PMID 17525332]
Downstream: ATM regulates (effect not stated) SSBP1 by phosphorylation [Matsuoka 2007, PMID 17525332]
Downstream: ATM regulates (effect not stated) STAT3 by phosphorylation [Matsuoka 2007, PMID 17525332]
Downstream: ATM regulates (effect not stated) VAMP2 by phosphorylation [Matsuoka 2007, PMID 17525332]
Downstream: ATM regulates (effect not stated) NKTR by phosphorylation [Matsuoka 2007, PMID 17525332]
Downstream: ATM regulates (effect not stated) NFRKB by phosphorylation [Matsuoka 2007, PMID 17525332]
Downstream: ATM regulates (effect not stated) CNOT4 by phosphorylation [Matsuoka 2007, PMID 17525332]
Downstream: ATM regulates (effect not stated) CNOT2 by phosphorylation [Matsuoka 2007, PMID 17525332]
Downstream: ATM regulates (effect not stated) NPAT by phosphorylation [Matsuoka 2007, PMID 17525332]
Downstream: ATM regulates (effect not stated) ROR2 by phosphorylation [Matsuoka 2007, PMID 17525332]
Downstream: ATM regulates (effect not stated) NUCB1 by phosphorylation [Matsuoka 2007, PMID 17525332]
Downstream: ATM regulates (effect not stated) NUMA1 by phosphorylation. Shelly [Matsuoka 2007, PMID 17525332]
Downstream: ATM regulates (effect not stated) NUP88 by phosphorylation [Matsuoka 2007, PMID 17525332]
Downstream: ATM regulates (effect not stated) OCLN by phosphorylation [Matsuoka 2007, PMID 17525332]
Downstream: ATM regulates (effect not stated) PBX2 by phosphorylation [Matsuoka 2007, PMID 17525332]
Downstream: ATM regulates (effect not stated) PER1 by phosphorylation [Matsuoka 2007, PMID 17525332]
Downstream: ATM regulates (effect not stated) PCM1 by phosphorylation [Matsuoka 2007, PMID 17525332]
Downstream: ATM regulates (effect not stated) PCK2 by phosphorylation [Matsuoka 2007, PMID 17525332]
Downstream: ATM regulates (effect not stated) PCDH7 by phosphorylation [Matsuoka 2007, PMID 17525332] [Olsen 2010, PMID 20068231]
Downstream: ATM regulates (effect not stated) PKM by phosphorylation. Shelly [Matsuoka 2007, PMID 17525332]
Downstream: ATM regulates (effect not stated) PKP2 by phosphorylation [Matsuoka 2007, PMID 17525332]
Downstream: ATM regulates (effect not stated) PEX1 by phosphorylation [Matsuoka 2007, PMID 17525332]
Downstream: ATM regulates (effect not stated) PIN1 by phosphorylation [Matsuoka 2007, PMID 17525332]